Schematic diagram summarizing the mechanisms of intestinal signaling pathways
Intestinal injury signaling pathway in sepsis. Lin Liu, et al. Front Immunol. 2025;16(NA). PMC12245687, F8

Schematic diagram summarizing the mechanisms of intestinal signaling pathways. By bringing together NF-κB, TLRs, Rho/ROCK, PI3K/AKT, and NLRP3/caspase-1 related signaling pathways, the role of the NF-κB signaling pathway in different signaling pathways is more clearly seen. Created with BioRender.com

Candidate Homo sapiens genes, from OCR of the figure and alias matching: MYD88, ROCK1, ROCK2, RHOA, TLR2, TLR4, TLR9, RHO, TRAF6, NEK7, GSDMD, MTOR, NLRP3
